Left side:
- prostaglandin H2 [prostaglandin H2(1−)] (outside): CHEBI:57405; formula C20H31O5, charge -1; SMILES CCCCC[C@H](O)/C=C/[C@@H]1[C@@H](C/C=C\CCCC(=O)[O-])[C@@H]2C[C@H]1OO2
- 2 x (S)-lactate (inside): CHEBI:16651; formula C3H5O3, charge -1; SMILES C[C@H](O)C(=O)[O-]
Right side:
- prostaglandin H2 [prostaglandin H2(1−)] (inside): CHEBI:57405; formula C20H31O5, charge -1; SMILES CCCCC[C@H](O)/C=C/[C@@H]1[C@@H](C/C=C\CCCC(=O)[O-])[C@@H]2C[C@H]1OO2
- 2 x (S)-lactate (outside): CHEBI:16651; formula C3H5O3, charge -1; SMILES C[C@H](O)C(=O)[O-]
Reaction SMILES (left to right): CCCCC[C@H](O)/C=C/[C@@H]1[C@@H](C/C=C\CCCC(=O)[O-])[C@@H]2C[C@H]1OO2.C[C@H](O)C(=O)[O-].C[C@H](O)C(=O)[O-]>>CCCCC[C@H](O)/C=C/[C@@H]1[C@@H](C/C=C\CCCC(=O)[O-])[C@@H]2C[C@H]1OO2.C[C@H](O)C(=O)[O-].C[C@H](O)C(=O)[O-]
Status: approved, transport across a membrane, chemically balanced.

Enzymes curated in Swiss-Prot (3 proteins, 3 organisms):
- Rattus norvegicus (Rat): Slco2a1, Solute carrier organic anion transporter family member 2A1 (Q00910; experimental; PMID:20346915)
- Homo sapiens (Human): SLCO2A1, Solute carrier organic anion transporter family member 2A1 (Q92959; by similarity)
- Mus musculus (Mouse): Slco2a1, Solute carrier organic anion transporter family member 2A1 (Q9EPT5; by similarity)

Literature: PMID:20346915

These participants make up RHEA:74379: prostaglandin H2(out) + 2 (S)-lactate(in) = prostaglandin H2(in) + 2 (S)-lactate(out)
